The Aromatic Helical Origomeric Channel (AHOC) Family (TC 1.D.84)
============================================================

Transporter Classification Database family. Class 1: Channels/Pores; subclass 1.D: Non-Ribosomally Synthesized Channels.

The Aromatic Helical Origomeric Channel (AHOC) Family Chao et al. 2017 synthesized aromatic helical oligomeric compounds that selectively bind K+ over Na+. By aromatic stacking of helical oligomers, artificial K+ channels with contiguous K+ binding sites were constructed. These artificial channels exhibited exceptionally high K+/Na+ selectivity ratios during transmembrane ion conduction.